Data on one enzyme class from the literature (BRENDA)
Reaction: the enzyme degrades the Aalpha-chain of human fibrinogen but not the Bbeta-chain

Chung, D.M.; Choi, N.S.; Chun, H.K.; Maeng, P.J.; Park, S.B.; Kim, S.H. A new fibrinolytic enzyme (55 kDa) from Allium tuberosum: purification, characterization, and comparison (2010), J. Med. Food, 13, 1532-1536.
Organisms: Allium tuberosum
Substrates and products: Human fibrinogen + H2O -> ? (cleavage of the Aalpha-chain, but not of the Bbeta-chain or the gamma-chain by AFTEII); MeO-Suc-Arg-Pro-Tyr-4-nitroanilide + H2O -> ? (i.e. S-2586, ATFEII is highly specific for the chromogenic chymotrypsin substrate)
Inhibitors (-): Fe2+; leupeptin (complete inhibition of AFTEII at 1 mM)
Subunits: x * 45000, AFTEII, SDS-PAGE
Molecular weight: 45000 Da (x * 45000, AFTEII, SDS-PAGE)
pH optimum: 7 (AFTEII)
Temperature optimum: 45 °C (AFTEII)
pI: 4 (AFTEII)
Application: medicine (AFTEII may be useful as thrombolytic agent)

Enzyme: EC 3.4.22.B76: Allium alpha-fibrinogenase AFTEII.
Class: Hydrolases > Acting on peptide bonds (peptidases) > Cysteine endopeptidases
Synonyms: AFTEII, alpha-Fibrinogenase
Chung 2010, Names used: AFTEII; alpha-Fibrinogenase